Tritoqualine Drug Metabolism Action Pathway (SMP0145001, PW146669)

Organism: Homo sapiens
Category: Drug Action

Compounds and other labels in the diagram
Tritoqualine